Organism: Paenibacillus sp. JDR-2
Source: RegPrecise 3
Regulator type: RNA regulatory element
Size: 2 genes in 1 operons
Method: comparative genomics reconstruction; positions are relative to the first gene's start codon

Regulated operons:
- ykkC-ykkD. Element: TAGTGGTTTTCTAGG... at -180 (score 85.4). Genes: ykkC (Pjdr2_5861): Quaternary ammonium compound-resistance protein sugE; ykkD (Pjdr2_5862): Quaternary ammonium compound-resistance protein sugE.

Regulon: ykkC-yxkD regulon
Biological process: Multidrug resistance
Regulator family: RF00442
Regulog: ykkC-yxkD - Bacillales
